Relations of Homo sapiens PABPC4L in Comparative Toxicogenomics Database, through Pathway Commons
Gene-to-gene relations here were derived automatically, often by joining two papers through a shared chemical. They need not mean that one gene acts on the other.

PABPC4L has its expression controlled by NOG [PMID 27188386].
PABPC4L has its state changed by CXCL8 [PMID 25435355, 28238931]; HSPA1A [PMID 25435355, 31730894].
PABPC4L is affected by Licochalcone B [PMID 33647349]; S-(1,2-dichlorovinyl)-L-cysteine [PMID 35811015]; all-trans-retinoic acid [PMID 21934132]; aristolochic acid A [PMID 33212167]; benzo[a]pyrene [PMID 25435355, 27901495]; crocidolite asbestos [PMID 29523930]; cyclosporin A [PMID 20106945]; dorsomorphin [PMID 27188386]; hydroquinone [PMID 31256213]; lipopolysaccharide [PMID 35811015]; methylmercury chloride [PMID 28001369]; panobinostat [PMID 26272509, 27188386]; ribonucleotide; silicon dioxide [PMID 25895662]; sodium arsenite [PMID 34032870]; temozolomide [PMID 31758290]; trichostatin A [PMID 24935251]; valproic acid [PMID 23179753, 24383497, 24935251, 25979313, 26272509, 27188386].